GNA1 (SGD:S000001877)
Organism: Saccharomyces cerevisiae S288C
Type: Gene Ontology causal activity model

Annotated activities:
- GNA1 has aralkylamine N-acetyltransferase activity [direct assay: PMID 40551389]
- GNA1 has glucosamine 6-phosphate N-acetyltransferase activity [direct assay: PMID 9867860]
- GNA1 acts in UDP-N-acetylglucosamine biosynthetic process [mutant phenotype: PMID 9867860]
Other statements:
- GNA1 (located in cytoplasm) [high throughput direct assay: PMID 14562095]
- GNA1 (located in nucleus) [high throughput direct assay: PMID 14562095]